Phosphatase: PPP1CB (protein phosphatase 1 catalytic subunit beta)
Species: Homo sapiens
Database: DEPOD

Protein substrates and sites (44):
- AHCYL1 (adenosylhomocysteinase like 1): Ser-68 LSRSIsQSSTD (in vitro and in vivo); PMID 17635105
- AKT1 (AKT serine/threonine kinase 1): Ser-473, Thr-450 HFPQFsYSASG, QMITItPPDQD (in vitro and in vivo); PMID 14633703, 20186153
- AURKA (aurora kinase A): Thr-288 SSRRTtLCGTL (in vitro); PMID 11039908
- AXIN1 (axin 1): Ser-75, Ser-77, Ser-217, Ser-469 YEPEGsASPTP, PEGSAsPTPPY, RTGSEsPKVCS, EENPEsILDEH (in vivo); PMID 17318175
- BAD (BCL2 associated agonist of cell death): Thr-117 SYPAGtEEDEG (in vitro); PMID 22820751
- CAD (carbamoyl-phosphate synthetase 2, aspartate transcarbamylase, and dihydroorotase): Ser-1406, Ser-1859 GGRRLsSFVTK, RIHRAsDPGLP (in vitro); PMID 4092695
- CAMK2A (calcium/calmodulin dependent protein kinase II alpha): Thr-286 MHRQEtVDCLK (in vitro); PMID 9109540
- CAMK2G (calcium/calmodulin dependent protein kinase II gamma): Thr-287 MHRQEtVECLR (in vitro); PMID 18338982
- CASP2 (caspase 2): Ser-135 EYREEsIDDGD (in vitro and in vivo); PMID 19531356
- CDC25C (cell division cycle 25C): Ser-216 LYRSPsMPENL (in vitro); PMID 14592972, 16467385
- CDC5L (cell division cycle 5 like): (in vitro); PMID 22940584
- CEP250 (centrosomal protein 250): (in vitro); PMID 10880350
- CSNK1E (casein kinase 1 epsilon): (in vitro); PMID 9430669
- EIF2S1 (eukaryotic translation initiation factor 2 subunit alpha): (in vitro and in vivo); PMID 9694816, 12941928, 21622569, 9023344
- GAD1 (glutamate decarboxylase 1): Thr-91 ARFRRtETDFS (in vitro); PMID 15147202
- GAD2 (glutamate decarboxylase 2): (in vitro); PMID 15147202
- H2AX (H2A.X variant histone): Ser-140 KATQAsQEY-- (in vitro); PMID 12926989
- IKZF1 (IKAROS family zinc finger 1): (in vitro and in vivo); PMID 19282287
- IRS1 (insulin receptor substrate 1): Ser-789 LRLSSsSGRLR (in vitro); PMID 26702053, 9849961
- MAPT (microtubule associated protein tau): Ser-199, Ser-202, Thr-205, Thr-212, Ser-214, Ser-235, Ser-262, Ser-396, Ser-404, Ser-409 in Isoform Tau-F (Tau-4) RSGYSsPGSPG, YSSPGsPGTPG, PGSPGtPGSRS, GSRSRtPSLPT, RSRTPsLPTPPRTPPKsPSSAK, KSKIGsTENLK, EIVYKsPVVSG, VSGDTsPRHLS, SPRHLsNVSST (in vitro); PMID 16262633
- MASTL (microtubule associated serine/threonine kinase like): (in vitro); PMID 26396231, 26872783
- MBP (myelin basic protein): (in vitro); PMID 8617739, 16585947
- NCOR1 (nuclear receptor corepressor 1): (in vivo); PMID 12410313
- NOS3 (nitric oxide synthase 3): Thr-495 ITRKKtFKEVA (in vivo); PMID 19036824
- POLD3 (DNA polymerase delta 3, accessory subunit): (in vitro and in vivo); PMID 18826257
- POLR2A (RNA polymerase II subunit A): multiple multiple (in vitro); PMID 12185079
- PRKCA (protein kinase C alpha): (in vitro); PMID 9675027, 1575696
- PRKCD (protein kinase C delta): Thr-507, Ser-645, Ser-664 ESRAStFCGTP, EKARLsYSDKN, AFAGFsFVNPK (in vitro); PMID 11959144
- PRKD1 (protein kinase D1): (in vitro); PMID 9507012
- PTK2 (protein tyrosine kinase 2): Ser-722 RPGYPsPRSSE (in vitro); PMID 15975092, 11513739
- PTPN7 (protein tyrosine phosphatase non-receptor type 7): Ser-44 QERRGsNVALM (in vitro); PMID 14613483
- RAF1 (Raf-1 proto-oncogene, serine/threonine kinase): (in vitro); PMID 7604263
- RB1 (RB transcriptional corepressor 1): (in vitro); PMID 8380224, 8380637
- RYR1 (ryanodine receptor 1): (in vitro); PMID 9922179
- RYR2 (ryanodine receptor 2): Ser-2808, Ser-2814 RTRRIsQTSQV; QTSQVsVDAAH (in vitro and in vivo); PMID 18755143
- SF3B1 (splicing factor 3b subunit 1): (in vitro and in vivo); PMID 18842582
- SMO (smoothened, frizzled class receptor): (in vitro); PMID 21730325
- SRSF10 (serine and arginine rich splicing factor 10): (in vitro); PMID 17936706
- STK3 (serine/threonine kinase 3): Thr-180 MAKRNtVIGTP (in vitro); PMID 21199877
- STK4 (serine/threonine kinase 4): Thr-183 MAKRNtVIGTP (in vitro); PMID 21199877
- TGFBR1 (transforming growth factor beta receptor 1): (in vitro); PMID 14718519
- TNNI3 (troponin I3, cardiac type): Ser-23, Ser-24 PVRRRsSANYR, VRRRSsANYRA (in vitro); PMID 16585947
- TNNT2 (troponin T2, cardiac type): Thr-204, Ser-208, Thr-294 QKQAQtERKSG, QTERKsGKRQT, GKAKVtGRWK- (in vitro); PMID 16585947
- TP53 (tumor protein p53): Ser-15, Ser-37 VEPPLsQETFS, LSPLPsQAMDD (in vitro and in vivo); PMID 15178317, 16501611
